Text mining of the figure suggests these Homo sapiens genes: RIPK3, CASP8, MLKL, RIPK1, BCL2
Text mining of the figure suggests these Mus musculus genes: Ripk3, Casp8, Mlkl, Ripk1, Bcl2

Caption: The main interrogations of this study marked with bold black font. Loss of function of Cops8/CSN is expected to suppress the CRLs shown in green font, which in turn disrupts the respective ubiquitination events and thereby blocks NFκB-mediated survival signaling and inhibits the apoptotic pathway via increasing BCL2 and hindering the activation of caspase 8 (Casp8), steering the death receptor triggered pathway to the RIPK1-RIPK3 mediated necroptosis. The pathways in the shaded zone are likely involved but not directly examined in Cops8 deficient mice. We hypothesize that TFNα comes from autocrinal or paracrinal routes from myocardium with cardiomyocyte-restricted Cops8 knockout. Dot line denotes a potential link not tested yet. Psm, proteasomal degradation.
Paper: COP9 Signalosome Suppresses RIPK1-RIPK3 Mediated Cardiomyocyte Necroptosis in Mice. Peng Xiao, et al. Circ Heart Fail. ;13(8):e006996-e006996. PMC7438278, F7
Pathway figure: Working model for induction of cardiomyocyte necroptosis by Cops8 deficiency
